Pathway figure: Multiple Antioxidative and Bioactive Molecules of Oats (Avena sativa L.) in Human Health
Paper: Multiple Antioxidative and Bioactive Molecules of Oats (Avena sativa L.) in Human Health. Il-Sup Kim, et al. Antioxidants (Basel). 2021 Sep;10(9):1454. PMC8471765, F8

Caption: A predicted mechanism of avenanthramides (Avns)-mediated anti-inflammatory in skeletal muscle C2C12 cells. Avns, the polyphenolic molecules identified solely in oats, exhibit anti-inflammatory activity mainly by inducing nuclear factor-kappaB (NF-κB) inactivation in C2C12 cells. Avns downregulated the expression of IκB kinase beta (IKKβ) as an inhibitor of NF-κB kinase subunit beta in cellular response to tert-butyl hydroperoxide (tBHP)-meditated oxidative stress and attenuated the expression tumor necrosis factor alpha (TNFα) and interleukin 1β (IL-1β) at the transcriptional level under the same condition. Furthermore, Avns reduced the expression of cyclooxygenase-2 (COX-2) protein, along with decreased prostaglandin E2 (PGE2) levels. The downregulated COX2/PGE2 pathway leads to the inhibition of cell proliferation, migration, apoptosis suppression, angiogenesis, and carcinogenesis in various cell lines. Thus, Avns can be potent inhibitors of NF-κB-mediated inflammatory response following the downregulation of IKKβ activity in C2C12 cells [,].
